lasiocarpine
organism not stated, Comparative Toxicogenomics Database, MeSH C005136

Lasiocarpine results in increased expression of mRNA:
- CYP3A4 (PMID 29665350)

Interactions in context:
- lasiocarpine results in increased expression of and results in increased activity of CYP3A4 protein (PMID 29665350)
